MNXR191930: UDP-glucose:DIBOA 2-D-glucosyltransferase

Reaction: UDP + H(+) + DIBOA beta-D-glucoside = DIBOA + UDP-alpha-D-glucose
Mass and charge balanced.
Compounds:
- UDP (MNXM1102128; chebi:58223), C9H11N2O12P2, charge -3, SMILES O=C1C=CN([C@@H]2O[C@H](COP(=O)([O-])OP(=O)([O-])[O-])[C@@H](O)[C@H]2O)C(=O)N1
- H(+) (MNXM1; mnx:PROTON), H, charge 1, SMILES [H+]
- DIBOA beta-D-glucoside (MNXM730511; chebi:63670), C14H17NO9, charge 0, SMILES O=C1[C@@H](O[C@@H]2O[C@H](CO)[C@@H](O)[C@H](O)[C@H]2O)OC2=C(C=CC=C2)N1O
- DIBOA (MNXM1108040; chebi:63558), C8H7NO4, charge 0, SMILES O=C1C(O)OC2=C(C=CC=C2)N1O
- UDP-alpha-D-glucose (MNXM1364019; chebi:58885), C15H22N2O17P2, charge -2, SMILES O=C1C=CN([C@@H]2O[C@H](COP(=O)([O-])OP(=O)([O-])O[C@H]3O[C@H](CO)[C@@H](O)[C@H](O)[C@H]3O)[C@@H](O)[C@H]2O)C(=O)N1
EC numbers: 2.4.1.202 (2,4-dihydroxy-7-methoxy-2H-1,4-benzoxazin-3(4H)-one 2-D-glucosyltransferase)

The same reaction in each source database:
- KEGG R07426 (UDP-glucose:DIBOA 2-D-glucosyltransferase): UDP-glucose + DIBOA <=> UDP + DIBOA-glucoside
- Rhea 33955: DIBOA + UDP-alpha-D-glucose = DIBOA beta-D-glucoside + UDP + H(+)
- SABIO-RK 14087: UDP-D-glucose + DIBOA = UDP + DIBOA glucoside
- ModelSEED rxn05135 (UDP-glucose:DIBOA 2-D-glucosyltransferase; R07426): UDP-glucose + DIBOA = UDP + DIBOA-glucoside
- ModelSEED rxn24225 (2,4-dihydrozy-2H-1,4-benzoxazin-3(4H)-one 2-D-glucosyltransferase; RXN-7021.c): DIBOA + UDP-GLUCOSE = UDP + (2R)-4-hydroxy-3-oxo-3,4-dihydro-2H-1,4-benzoxazin-2-yl beta-D-glucopyranoside
- ModelSEED rxn37276 (2,4-dihydrozy-2H-1,4-benzoxazin-3(4H)-one 2-D-glucosyltransferase; RXN-7021.c.metaexp.CPD-12575): UDP-glucose + DIBOA = UDP + (2R)-4-hydroxy-3-oxo-3,4-dihydro-2H-1,4-benzoxazin-2-yl beta-D-glucopyranoside
